homocamptothecin
Homo sapiens, Comparative Toxicogenomics Database, MeSH C120029

Homocamptothecin analog results in increased expression of mRNA alternative form:
- CASP2 (PMID 14757846)

Homocamptothecin analog results in increased splicing of mRNA:
- CASP2 (PMID 14757846)

Interactions in context:
- ABCC1 affects the susceptibility to homocamptothecin (PMID 12088114)
- homocamptothecin inhibits the reaction [ABCC1 protein results in increased secretion of Daunorubicin] (PMID 12088114)
